Automatic matches of the figure's words to Homo sapiens gene names (unchecked): ACE2, ACE, PRCP, PREP

Caption: Angiotensin‐converting enzyme 2 (ACE2) and severe acute respiratory syndrome coronavirus 2 (SARS‐CoV‐2). ACE2 is involved in the renin–angiotensin–aldosterone system pathway but it is also a functional receptor for SARS‐CoV‐2. Ang I, angiotensin I; Ang II, angiotensin II; AT1R, angiotensin II type 1 receptor; AT2R, angiotensin II type 2 receptor; ECE, endothelin‐converting enzyme; NEP, neutral endopeptidase; PCRP, prolycarboxypeptidase; PREP, prolylendopeptidase; RBD, receptor binding domain; PD, peptidase domain.
Paper: COVID‐19 and heart failure: from infection to inflammation and angiotensin II stimulation. Searching for evidence from a new disease. Daniela Tomasoni, et al. Eur J Heart Fail. 2020 May 15 ;22(6):957-966. PMC7273093, F2
Pathway figure: COVID‐19 and heart failure: from infection to inflammation and angiotensin II stimulation. Searching for evidence from a new disease
